Ligand: E2 (made or released through CYP19A1)
Organism: Homo sapiens

Receptors in cell-cell communication lists:
ESR1 (Estrogen receptor): listed by CellChatDB v2; Estradiol signalling; non-protein signaling
ESR2 (Estrogen receptor beta): listed by CellChatDB v2; Estradiol signalling; non-protein signaling
GPER1 (G protein-coupled estrogen receptor 1): listed by CellChatDB v2; Estradiol signalling; non-protein signaling
NR1I2 (Nuclear receptor subfamily 1 group I member 2): listed by CellChatDB v2; Estradiol signalling; non-protein signaling